Pathway figure: Acute Hepatic Porphyria
Paper: Acute Hepatic Porphyria. D. Montgomery Bissell, et al. J Clin Transl Hepatol. 2015 Mar;3(1):17-26. PMC4542079, Fig. 1

Caption: The building blocks of heme are succinyl CoA and glycine, which combine to form delta-aminolevulinic acid (ALA), the first committed intermediate of the pathway. ALA synthase is encoded by two distinct genes: ALAS2 in the bone marrow and ALAS1 elsewhere, including the liver (see text). The second step involves condensation of two molecules of ALA to form porphobilinogen (PBG), the pyrrole subunit of the heme ring. Four PBGs are linked initially in a linear tetrapyrrole, hydroxymethylbilane, which cyclizes to form the initial porphyrin of the pathway, uroporphyrinogen (UROgen). The sequential conversion of UROgen to coproporphyrinogen (COPROgen) and finally to protoporphyrinogen (PROTOgen) involves successive removal of peripheral carboxyl groups. The dashed arrow indicates that the end-product, heme, exerts feedback regulation on the formation of ALA, the initial committed intermediate. The gene symbols for the pathway enzymes are noted in .ALA, delta-aminolevulinic acid; PBG, porphobilinogen; URO, uroporphyrin; COPRO, coproporphyrin; PROTO, protoporphyrin.
